Type: protein
Organism: Homo sapiens

Curated causal relations that act on it:
1. UBXN1 (UBX domain-containing protein 1) up-regulates the activity of [this protein] by binding.
  Evidence (PMID 15362974; Homo sapiens): PNGase is directed to polyubiquitinated MGPs via VCP and the adaptor protein SAKS1, allowing PNGase to deglycosylate MGPs, which can then be degraded by the proteasome. PNGase itself is reported to bind to the S4 component of the 19 S proteasome.
2. VCP (Transitional endoplasmic reticulum ATPase) up-regulates the activity of [this protein] by binding.
  Evidence (PMID 15362974; Homo sapiens): PNGase is directed to polyubiquitinated MGPs via VCP and the adaptor protein SAKS1, allowing PNGase to deglycosylate MGPs, which can then be degraded by the proteasome. PNGase itself is reported to bind to the S4 component of the 19 S proteasome.

Regulated entity: NGLY1
Identifier: Q96IV0
Protein name: Peptide-N(4)-(N-acetyl-beta-glucosaminyl)asparagine amidase